Caption: Pro- and antiapoptotic Ras and Rheb signaling based on different effectors and cellular context. Growth factors and insulin lead to the activation of Ras or Rheb GTPase, via their specific receptors. Downstream of activated Ras, a pleiotropy of downstream targets (i.e., PI3K, Raf. Ral Gef, Rassf1/5) are activated that, cooperatively, contribute to the overall cellular signaling outcome. Activated Rheb, however, stimulates the mTor pathway, leading to either pro- or antiapoptotic signaling, which critically depends on the cellular context. For details see text.
Paper: Ras and Rheb Signaling in Survival and Cell Death. Anja Ehrkamp, et al. Cancers (Basel). 2013 Jun;5(2):639-661. PMC3730321, F1
Pathway figure: Pro- and antiapoptotic Ras and Rheb signaling based on different effectors and cellular context
